Rap2c (MGI:MGI:1919315)
Organism: Mus musculus
Type: Gene Ontology causal activity model

Annotated activities:
- Rap2c acts causally upstream of or within negative regulation of cell migration [PMID 19061864]
- Rap2c acts causally upstream of or within positive regulation of protein autophosphorylation [PMID 19061864]
Other statements:
- Rap2c (located in cytosol) [PMID 19061864]
- Rap2c (located in membrane) [PMID 19061864]
- Rap2c (located in recycling endosome) [PMID 19061864]